FMN regulon
Bacillus pumilus SAFR-032, RegPrecise 3

Biological process: Riboflavin biosynthesis
Effector: Flavin mononucleotide
Regulator family: RF00050
Regulog: FMN - Bacillales
Regulator type: RNA regulatory element
Size: 4 genes in 2 operons
Method: comparative genomics reconstruction; positions are relative to the first gene's start codon

Regulated operons:
- ribE-ribB-ribH. Element: AAGAAAGCTATGAAC... at -255 (score 121). Genes: ribE (BPUM_2061): Riboflavin synthase alpha chain (EC 2.5.1.9); ribB (BPUM_2060): 3,4-dihydroxy-2-butanone 4-phosphate synthase; ribH (BPUM_2059): 6,7-dimethyl-8-ribityllumazine synthase (EC 2.5.1.9).
- ribU. Element: AGGTTCGTAAACGTT... at -146 (score 123.8). Genes: ribU (BPUM_2038): Substrate-specific component RibU of riboflavin ECF transporter.
